PFKP (Homo sapiens): relations recorded in Recon X
Pathway Commons derived these pairs by rule from the database's reactions. Any PMIDs belong to those reactions, and may not test the pair.

PFKP catalyses a step that follows the step catalysed by ACAA1 [PMID 340460, 2115809, 2923620, 3338458, 3597357, 4062874 and 8 more]; ACAA2 [PMID 340460, 2115809, 2923620, 3338458, 3597357, 4062874 and 8 more]; ACSL1 [PMID 1735445, 1988962, 2355017, 6361812, 7892212, 9784915 and 1 more]; ACSL3 [PMID 1735445, 1988962, 2355017, 6361812, 7892212, 9784915 and 1 more]; ACSL4 [PMID 1735445, 1988962, 2355017, 6361812, 7892212, 9784915 and 1 more]; ACSL5 [PMID 1735445, 1988962, 2355017, 6361812, 7892212, 9784915 and 1 more]; ACSS1 [PMID 7061426, 7150652, 8717435, 16906315]; ACSS2 [PMID 7061426, 7150652, 8717435, 16906315]; ACSS3 [PMID 7061426, 7150652, 8717435, 16906315]; ALDH1B1 [PMID 340460, 2115809, 2923620, 3338458, 8401296, 8549872 and 7 more]; ALDH2 [PMID 340460, 2115809, 2923620, 3338458, 8401296, 8549872 and 7 more]; ALDH3A2 [PMID 340460, 2115809, 2923620, 3338458, 8401296, 8549872 and 7 more]; ALDH7A1 [PMID 340460, 2115809, 2923620, 3338458, 8401296, 8549872 and 7 more]; ALDH9A1 [PMID 340460, 2115809, 2923620, 3338458, 8401296, 8549872 and 7 more]; ALDOB [PMID 340460, 2115809, 2923620, 2996495, 3338458, 6284103 and 10 more]; ALDOC [PMID 340460, 2115809, 2923620, 2996495, 3338458, 6284103 and 10 more]; CFAP410 [PMID 1968061]; COQ3 [PMID 340460, 1965190, 2115809, 2923620, 3338458, 7380842 and 9 more]; CRAT [PMID 1735445, 1988962, 2355017, 3759988, 6361812, 7892212 and 1 more]; DHODH [PMID 340460, 2115809, 2923620, 3338458, 8401296, 8549872 and 7 more]; ELOVL1 [PMID 1735445, 1988962, 2355017, 6361812, 7892212, 10970790]; ENTPD1 [PMID 340460, 2115809, 2923620, 3081514, 3338458, 8401296 and 6 more]; ENTPD3 [PMID 340460, 2115809, 2923620, 3081514, 3338458, 8401296 and 6 more]; ENTPD8 [PMID 340460, 2115809, 2923620, 3081514, 3338458, 8401296 and 6 more]; ETFDH [PMID 340460, 2115809, 2923620, 3338458, 8401296, 8549872 and 7 more].
PFKP catalyses a step that follows the step catalysed by FBP2; GGH [PMID 1968061, 2867095, 9614206, 11375437]; GK [PMID 340460, 2115809, 2923620, 3338458, 8401296, 8549872 and 5 more]; GK2 [PMID 340460, 2115809, 2923620, 3338458, 8401296, 8549872 and 5 more]; GNPDA1 [PMID 2960695, 4241008, 6444721, 6451249, 7825568, 8117307 and 4 more]; GNPDA2 [PMID 2960695, 4241008, 6444721, 6451249, 7825568, 8117307 and 4 more]; GPD1 [PMID 340460, 2115809, 2923620, 3338458, 7772607, 8401296 and 7 more]; GPD2 [PMID 340460, 2115809, 2923620, 3338458, 8401296, 8549872 and 6 more]; GPI [PMID 819039, 2241164, 4241008, 8530082, 19064002]; HADHB [PMID 340460, 2115809, 2923620, 3338458, 3597357, 4062874 and 8 more]; HK1; HK2; HK3; HKDC1; HMGCR [PMID 1735445, 1988962, 2355017, 2991281, 6361812, 7892212]; IDH1 [PMID 1735445, 1988962, 2355017, 6361812, 7892212]; IDH2 [PMID 1735445, 1988962, 2355017, 6361812, 7892212]; LEFTY1 [PMID 340460, 2115809, 2923620, 3338458, 3597357, 8401296 and 7 more]; MARK1 [PMID 1968061]; MPI [PMID 4241008]; MYO5B [PMID 340460, 2115809, 2923620, 3338458, 3597357, 4062874 and 8 more]; NDUFA1 [PMID 340460, 2115809, 2923620, 3338458, 7180843, 8401296 and 8 more]; NDUFA10 [PMID 340460, 2115809, 2923620, 3338458, 7180843, 8401296 and 8 more]; NDUFA11 [PMID 340460, 2115809, 2923620, 3338458, 7180843, 8401296 and 8 more]; NDUFA12 [PMID 340460, 2115809, 2923620, 3338458, 7180843, 8401296 and 8 more].
PFKP catalyses a step that follows the step catalysed by NDUFA13 [PMID 340460, 2115809, 2923620, 3338458, 7180843, 8401296 and 8 more]; NDUFA2 [PMID 340460, 2115809, 2923620, 3338458, 7180843, 8401296 and 8 more]; NDUFA3 [PMID 340460, 2115809, 2923620, 3338458, 7180843, 8401296 and 8 more]; NDUFA4 [PMID 340460, 2115809, 2923620, 3338458, 7180843, 8401296 and 8 more]; NDUFA5 [PMID 340460, 2115809, 2923620, 3338458, 7180843, 8401296 and 8 more]; NDUFA6 [PMID 340460, 2115809, 2923620, 3338458, 7180843, 8401296 and 8 more]; NDUFA7 [PMID 340460, 2115809, 2923620, 3338458, 7180843, 8401296 and 8 more]; NDUFA8 [PMID 340460, 2115809, 2923620, 3338458, 7180843, 8401296 and 8 more]; NDUFA9 [PMID 340460, 2115809, 2923620, 3338458, 7180843, 8401296 and 8 more]; NDUFAB1 [PMID 340460, 2115809, 2923620, 3338458, 7180843, 8401296 and 8 more]; NDUFB1 [PMID 340460, 2115809, 2923620, 3338458, 7180843, 8401296 and 8 more]; NDUFB10 [PMID 340460, 2115809, 2923620, 3338458, 7180843, 8401296 and 8 more]; NDUFB2 [PMID 340460, 2115809, 2923620, 3338458, 7180843, 8401296 and 8 more]; NDUFB3 [PMID 340460, 2115809, 2923620, 3338458, 7180843, 8401296 and 8 more]; NDUFB4 [PMID 340460, 2115809, 2923620, 3338458, 7180843, 8401296 and 8 more]; NDUFB5 [PMID 340460, 2115809, 2923620, 3338458, 7180843, 8401296 and 8 more]; NDUFB6 [PMID 340460, 2115809, 2923620, 3338458, 7180843, 8401296 and 8 more]; NDUFB7 [PMID 340460, 2115809, 2923620, 3338458, 7180843, 8401296 and 8 more]; NDUFB8 [PMID 340460, 2115809, 2923620, 3338458, 7180843, 8401296 and 8 more]; NDUFB9 [PMID 340460, 2115809, 2923620, 3338458, 7180843, 8401296 and 8 more]; NDUFC1 [PMID 340460, 2115809, 2923620, 3338458, 7180843, 8401296 and 8 more]; NDUFC2 [PMID 340460, 2115809, 2923620, 3338458, 7180843, 8401296 and 8 more]; NDUFS1 [PMID 340460, 2115809, 2923620, 3338458, 7180843, 8401296 and 8 more]; NDUFS2 [PMID 340460, 2115809, 2923620, 3338458, 7180843, 8401296 and 8 more]; NDUFS3 [PMID 340460, 2115809, 2923620, 3338458, 7180843, 8401296 and 8 more].
PFKP catalyses a step that follows the step catalysed by NDUFS4 [PMID 340460, 2115809, 2923620, 3338458, 7180843, 8401296 and 8 more]; NDUFS5 [PMID 340460, 2115809, 2923620, 3338458, 7180843, 8401296 and 8 more]; NDUFS6 [PMID 340460, 2115809, 2923620, 3338458, 7180843, 8401296 and 8 more]; NDUFS7 [PMID 340460, 2115809, 2923620, 3338458, 7180843, 8401296 and 8 more]; NDUFS8 [PMID 340460, 2115809, 2923620, 3338458, 7180843, 8401296 and 8 more]; NDUFV1 [PMID 340460, 2115809, 2923620, 3338458, 7180843, 8401296 and 8 more]; NDUFV2 [PMID 340460, 2115809, 2923620, 3338458, 7180843, 8401296 and 8 more]; NDUFV3 [PMID 340460, 2115809, 2923620, 3338458, 7180843, 8401296 and 8 more]; NME1 [PMID 1735445, 1988962, 2355017, 6361812, 7892212]; NME1-NME2 [PMID 1735445, 1988962, 2355017, 6361812, 7892212]; NME2 [PMID 1735445, 1988962, 2355017, 6361812, 7892212]; NME3 [PMID 1735445, 1988962, 2355017, 6361812, 7892212]; NME4 [PMID 1735445, 1988962, 2355017, 6361812, 7892212]; NME5 [PMID 1735445, 1988962, 2355017, 6361812, 7892212]; NME6 [PMID 1735445, 1988962, 2355017, 6361812, 7892212]; NME7 [PMID 1735445, 1988962, 2355017, 6361812, 7892212]; PFKFB1 [PMID 2960695, 4241008, 6444721, 6451249, 7574501, 7825568 and 10 more]; PFKFB2 [PMID 4241008, 11069105]; PFKFB3 [PMID 4241008, 17499765]; PFKFB4 [PMID 4241008, 8830046]; PFKL [PMID 1968061]; PFKM [PMID 1968061]; PKLR [PMID 1735445, 1988962, 2355017, 6361812, 7892212]; PKM [PMID 1735445, 1988962, 2355017, 6361812, 7892212]; PNPO [PMID 340460, 2115809, 2198022, 2923620, 3338458, 4052378 and 10 more].
PFKP catalyses a step that follows the step catalysed by PPCDC [PMID 438652, 1735445, 1988962, 2355017, 6173037, 6361812 and 4 more]; PYCR1 [PMID 340460, 2115809, 2923620, 3338458, 3597357, 8401296 and 7 more]; PYCR2 [PMID 340460, 2115809, 2923620, 3338458, 3597357, 8401296 and 7 more]; PYCR3 [PMID 340460, 2115809, 2923620, 3338458, 3597357, 8401296 and 7 more]; SLC17A6 [PMID 1968061, 11432869, 12811560, 15383652]; SLC17A7 [PMID 1968061, 11432869, 12811560, 15383652]; SLC17A8 [PMID 1968061, 11432869, 12811560, 15383652]; SLC27A2 [PMID 1735445, 1988962, 2355017, 6361812, 7892212, 9784915 and 1 more]; SLC27A5 [PMID 1735445, 1988962, 2355017, 6361812, 6639941, 7892212]; SLC3A2 [PMID 1968061, 14770310]; SLC7A11 [PMID 1968061, 14770310]; SOAT1 [PMID 1735445, 1988962, 2355017, 6361812, 7892212, 8407899 and 1 more]; TALDO1 [PMID 2960695, 4241008, 6444721, 6451249, 7825568, 8117307 and 3 more]; TKT [PMID 2960695, 4241008, 6444721, 6451249, 7825568, 8117307 and 2 more]; TKTL2 [PMID 4241008]; TUSC3 [PMID 340460, 2115809, 2923620, 3338458, 7180843, 8401296 and 8 more]; VNN1 [PMID 340460, 2115809, 2923620, 3338458, 8401296, 8549872 and 7 more]; VNN2 [PMID 340460, 2115809, 2923620, 3338458, 8401296, 8549872 and 7 more]; VNN3P [PMID 340460, 2115809, 2923620, 3338458, 8401296, 8549872 and 7 more].
PFKP catalyses a step that precedes the step catalysed by ACAA1 [PMID 340460, 1735445, 1988962, 2115809, 2355017, 2923620 and 14 more]; ACAA2 [PMID 340460, 1735445, 1988962, 2115809, 2355017, 2923620 and 14 more]; ACAT1 [PMID 1735445, 1988962, 2355017, 6361812, 7892212, 8584017]; ACAT2 [PMID 1735445, 1988962, 2355017, 6361812, 7892212, 8584017]; ACSL1 [PMID 1735445, 1988962, 2355017, 6361812, 7892212, 9784915 and 1 more]; ACSL3 [PMID 1735445, 1988962, 2355017, 6361812, 7892212, 9784915 and 1 more]; ACSL4 [PMID 1735445, 1988962, 2355017, 6361812, 7892212, 9784915 and 1 more]; ACSL5 [PMID 1735445, 1988962, 2355017, 6361812, 7892212, 9784915 and 2 more]; ALDH1B1 [PMID 340460, 2115809, 2923620, 3338458, 8401296, 8549872 and 7 more]; ALDH2 [PMID 340460, 2115809, 2923620, 3338458, 8401296, 8549872 and 7 more]; ALDH3A2 [PMID 340460, 2115809, 2923620, 3338458, 8401296, 8549872 and 7 more]; ALDH7A1 [PMID 340460, 2115809, 2923620, 3338458, 8401296, 8549872 and 7 more]; ALDH9A1 [PMID 340460, 2115809, 2923620, 3338458, 8401296, 8549872 and 7 more]; ALDOB [PMID 340460, 2115809, 2469152, 2923620, 2960695, 2996495 and 20 more]; ALDOC [PMID 340460, 2115809, 2923620, 2960695, 2996495, 3338458 and 20 more]; ALPG [PMID 340460, 2115809, 2923620, 3042787, 3338458, 8401296 and 6 more]; ALPI [PMID 340460, 2115809, 2923620, 3042787, 3338458, 8401296 and 6 more]; ALPL [PMID 340460, 2115809, 2923620, 3042787, 3338458, 8401296 and 6 more]; ALPP [PMID 340460, 2115809, 2923620, 3042787, 3338458, 8401296 and 6 more]; CFAP410 [PMID 1968061]; CRAT [PMID 1735445, 1988962, 2355017, 3759988, 6361812, 7892212 and 1 more]; DHODH [PMID 340460, 2115809, 2923620, 3338458, 8401296, 8549872 and 7 more]; ELOVL1 [PMID 1735445, 1988962, 2355017, 6361812, 7892212, 10970790]; ENTPD1 [PMID 340460, 2115809, 2923620, 3081514, 3338458, 8401296 and 6 more]; ENTPD3 [PMID 340460, 2115809, 2923620, 3081514, 3338458, 8401296 and 6 more].
PFKP catalyses a step that precedes the step catalysed by ENTPD8 [PMID 340460, 2115809, 2923620, 3081514, 3338458, 8401296 and 6 more]; ETFDH [PMID 340460, 2115809, 2923620, 3338458, 8401296, 8549872 and 7 more]; GNPAT [PMID 340460, 2115809, 2923620, 3338458, 8401296, 8549872 and 6 more]; GPD1 [PMID 340460, 2115809, 2923620, 3338458, 7772607, 8401296 and 7 more]; GPD2 [PMID 340460, 2115809, 2923620, 3338458, 8401296, 8549872 and 6 more]; HADHB [PMID 340460, 1735445, 1988962, 2115809, 2355017, 2923620 and 14 more]; IDH1 [PMID 1735445, 1988962, 2355017, 6361812, 7892212]; IDH2 [PMID 1735445, 1988962, 2355017, 6361812, 7892212]; LEFTY1 [PMID 340460, 2115809, 2923620, 3338458, 3597357, 8401296 and 7 more]; MARK1 [PMID 1968061]; MYO5B [PMID 340460, 1735445, 1988962, 2115809, 2355017, 2923620 and 14 more]; NDUFA1 [PMID 340460, 2115809, 2923620, 3338458, 7180843, 8401296 and 8 more]; NDUFA10 [PMID 340460, 2115809, 2923620, 3338458, 7180843, 8401296 and 8 more]; NDUFA11 [PMID 340460, 2115809, 2923620, 3338458, 7180843, 8401296 and 8 more]; NDUFA12 [PMID 340460, 2115809, 2923620, 3338458, 7180843, 8401296 and 8 more]; NDUFA13 [PMID 340460, 2115809, 2923620, 3338458, 7180843, 8401296 and 8 more]; NDUFA2 [PMID 340460, 2115809, 2923620, 3338458, 7180843, 8401296 and 8 more]; NDUFA3 [PMID 340460, 2115809, 2923620, 3338458, 7180843, 8401296 and 8 more]; NDUFA4 [PMID 340460, 2115809, 2923620, 3338458, 7180843, 8401296 and 8 more]; NDUFA5 [PMID 340460, 2115809, 2923620, 3338458, 7180843, 8401296 and 8 more]; NDUFA6 [PMID 340460, 2115809, 2923620, 3338458, 7180843, 8401296 and 8 more]; NDUFA7 [PMID 340460, 2115809, 2923620, 3338458, 7180843, 8401296 and 8 more]; NDUFA8 [PMID 340460, 2115809, 2923620, 3338458, 7180843, 8401296 and 8 more]; NDUFA9 [PMID 340460, 2115809, 2923620, 3338458, 7180843, 8401296 and 8 more]; NDUFAB1 [PMID 340460, 2115809, 2923620, 3338458, 7180843, 8401296 and 8 more].
PFKP catalyses a step that precedes the step catalysed by NDUFB1 [PMID 340460, 2115809, 2923620, 3338458, 7180843, 8401296 and 8 more]; NDUFB10 [PMID 340460, 2115809, 2923620, 3338458, 7180843, 8401296 and 8 more]; NDUFB2 [PMID 340460, 2115809, 2923620, 3338458, 7180843, 8401296 and 8 more]; NDUFB3 [PMID 340460, 2115809, 2923620, 3338458, 7180843, 8401296 and 8 more]; NDUFB4 [PMID 340460, 2115809, 2923620, 3338458, 7180843, 8401296 and 8 more]; NDUFB5 [PMID 340460, 2115809, 2923620, 3338458, 7180843, 8401296 and 8 more]; NDUFB6 [PMID 340460, 2115809, 2923620, 3338458, 7180843, 8401296 and 8 more]; NDUFB7 [PMID 340460, 2115809, 2923620, 3338458, 7180843, 8401296 and 8 more]; NDUFB8 [PMID 340460, 2115809, 2923620, 3338458, 7180843, 8401296 and 8 more]; NDUFB9 [PMID 340460, 2115809, 2923620, 3338458, 7180843, 8401296 and 8 more]; NDUFC1 [PMID 340460, 2115809, 2923620, 3338458, 7180843, 8401296 and 8 more]; NDUFC2 [PMID 340460, 2115809, 2923620, 3338458, 7180843, 8401296 and 8 more]; NDUFS1 [PMID 340460, 2115809, 2923620, 3338458, 7180843, 8401296 and 8 more]; NDUFS2 [PMID 340460, 2115809, 2923620, 3338458, 7180843, 8401296 and 8 more]; NDUFS3 [PMID 340460, 2115809, 2923620, 3338458, 7180843, 8401296 and 8 more]; NDUFS4 [PMID 340460, 2115809, 2923620, 3338458, 7180843, 8401296 and 8 more]; NDUFS5 [PMID 340460, 2115809, 2923620, 3338458, 7180843, 8401296 and 8 more]; NDUFS6 [PMID 340460, 2115809, 2923620, 3338458, 7180843, 8401296 and 8 more]; NDUFS7 [PMID 340460, 2115809, 2923620, 3338458, 7180843, 8401296 and 8 more]; NDUFS8 [PMID 340460, 2115809, 2923620, 3338458, 7180843, 8401296 and 8 more]; NDUFV1 [PMID 340460, 2115809, 2923620, 3338458, 7180843, 8401296 and 8 more]; NDUFV2 [PMID 340460, 2115809, 2923620, 3338458, 7180843, 8401296 and 8 more]; NDUFV3 [PMID 340460, 2115809, 2923620, 3338458, 7180843, 8401296 and 8 more]; NME1 [PMID 1735445, 1988962, 2355017, 6361812, 7892212]; NME1-NME2 [PMID 1735445, 1988962, 2355017, 6361812, 7892212].
PFKP catalyses a step that precedes the step catalysed by NME2 [PMID 1735445, 1988962, 2355017, 6361812, 7892212]; NME3 [PMID 1735445, 1988962, 2355017, 6361812, 7892212]; NME4 [PMID 1735445, 1988962, 2355017, 6361812, 7892212]; NME5 [PMID 1735445, 1988962, 2355017, 6361812, 7892212]; NME6 [PMID 1735445, 1988962, 2355017, 6361812, 7892212]; NME7 [PMID 1735445, 1988962, 2355017, 6361812, 7892212]; PFKL [PMID 1968061]; PFKM [PMID 1968061]; PGS1 [PMID 340460, 2115809, 2923620, 3338458, 8401296, 8549872 and 6 more]; PKLR [PMID 1735445, 1988962, 2355017, 6361812, 7892212]; PKM [PMID 1735445, 1988962, 2355017, 6361812, 7892212]; PNPO [PMID 340460, 2115809, 2198022, 2923620, 3338458, 4052378 and 10 more]; PPCDC [PMID 438652, 1735445, 1988962, 2355017, 6173037, 6361812 and 4 more]; PYCR1 [PMID 340460, 2115809, 2923620, 3338458, 3597357, 8401296 and 7 more]; PYCR2 [PMID 340460, 2115809, 2923620, 3338458, 3597357, 8401296 and 7 more]; PYCR3 [PMID 340460, 2115809, 2923620, 3338458, 3597357, 8401296 and 7 more]; SLC1A1 [PMID 1968061, 14530974]; SLC1A2 [PMID 1968061, 14530974]; SLC1A4 [PMID 1968061, 11824937, 14502423]; SLC1A6 [PMID 1968061, 14530974]; SLC1A7 [PMID 1968061, 14530974]; SLC25A20 [PMID 1968061, 10823827]; SLC27A2 [PMID 1735445, 1988962, 2355017, 6361812, 7892212, 9784915 and 1 more]; SLC27A5 [PMID 1735445, 1988962, 2355017, 6361812, 6639941, 7892212]; TUSC3 [PMID 340460, 2115809, 2923620, 3338458, 7180843, 8401296 and 8 more].
PFKP catalyses a step that precedes the step catalysed by VNN1 [PMID 340460, 2115809, 2923620, 3338458, 8401296, 8549872 and 7 more]; VNN2 [PMID 340460, 2115809, 2923620, 3338458, 8401296, 8549872 and 7 more]; VNN3P [PMID 340460, 2115809, 2923620, 3338458, 8401296, 8549872 and 7 more].
PFKP controls consumption of (R)-carnitine [PMID 1735445, 1988962, 2355017, 6361812, 7892212]; 3-cyano-L-alanine [PMID 1968061]; D-fructose 6-phosphate(2-); L-glutamate(1-) [PMID 1968061]; coenzyme A(4-) [PMID 1735445, 1988962, 2355017, 6361812, 7892212]; coenzyme Q10 [PMID 340460, 2115809, 2923620, 3338458, 8401296, 8549872 and 5 more]; gamma-glutamyl-beta-aminopropiononitrile [PMID 1968061]; gamma-glutamyl-beta-cyanoalanine [PMID 1968061]; glycerone phosphate(2-) [PMID 340460, 2115809, 2923620, 3338458, 8401296, 8549872 and 5 more]; sn-glycerol 3-phosphate(2-) [PMID 340460, 2115809, 2923620, 3338458, 8401296, 8549872 and 5 more]; ubiquinol-10 [PMID 340460, 2115809, 2923620, 3338458, 8401296, 8549872 and 5 more].
PFKP controls production of (R)-carnitine [PMID 1735445, 1988962, 2355017, 6361812, 7892212]; 3-cyano-L-alanine [PMID 1968061]; L-glutamate(1-) [PMID 1968061]; coenzyme A(4-) [PMID 1735445, 1988962, 2355017, 6361812, 7892212]; coenzyme Q10 [PMID 340460, 2115809, 2923620, 3338458, 8401296, 8549872 and 5 more]; gamma-glutamyl-beta-aminopropiononitrile [PMID 1968061]; gamma-glutamyl-beta-cyanoalanine [PMID 1968061]; glycerone phosphate(2-) [PMID 340460, 2115809, 2923620, 3338458, 8401296, 8549872 and 5 more]; keto-D-fructose 1,6-bisphosphate; sn-glycerol 3-phosphate(2-) [PMID 340460, 2115809, 2923620, 3338458, 8401296, 8549872 and 5 more]; ubiquinol-10 [PMID 340460, 2115809, 2923620, 3338458, 8401296, 8549872 and 5 more].
PFKP is in a complex with PFKL; PFKM.